Primary therapeutic targets in the Ras downstream signaling pathway
Consensus Recommendations for Current Treatments and Accelerating Clinical Trials for Patients with Neurofibromatosis Type 2. Jaishri O Blakeley, et al. Am J Med Genet A. ;158A(1):24-41. PMC3319201, F3

The primary therapeutic targets in the Ras downstream signaling pathway.

Possible Homo sapiens genes, matched automatically to the figure's text: NF1, NF2, PTEN, RHO, MTOR
Possible Mus musculus genes, matched automatically to the figure's text: Nf1, Nf2, ras, Pten, Rho, Mtor
